SynGO synapse annotation of Negr1
Organism: Rattus norvegicus
Type: Gene Ontology causal activity model
Rationale: Fig. 4. Electron micrographs from adult rat cerebral cortex (Cx, A,B) and hippocampal CA3 region (Hc, C,D) stained for Kilon. (A, B) Dendritic spines exhibited strong Kilon immunoreactivity at postsynaptic sites in the cortical neurons. (C, D) The immunoreactivity was also seen at postsynaptic sites of dendritic and somatic synapses in hippocampal pyramidal neurons.. Experimental description: "Male Wistar rats were used for these experiments. Rats were housed under standard conditions, in a 12-h light:dark cycle with free access to food and water." monoclonal antibody against Kilon (clone 8-9B3, dilution 1:500)

Annotated activities:
1. activity of Negr1 [electron microscopy, immunodetection assay: PMID 12617969]
   occurs in: postsynaptic density (part of cerebral cortex) [PMID 12617969]

2. activity of Negr1 [electron microscopy, immunodetection assay: PMID 12617969]
   occurs in: postsynaptic density (part of hippocampal formation) [PMID 12617969]

Gene products: Negr1